Kinetic measurements of one enzymatic reaction
Aeromonas hydrophila: beta-lactamase (EC 3.5.2.6).
  forward direction; rate law Michaelis-Menten; recombinant; pH 6.5, 30 °C; Km(CGP-31523A) 7.5e-05 ± 5e-06 M, kcat/Km(CGP-31523A) 600 M^-1 s^-1, kcat 0.05 s^-1
Bacillus cereus: beta-lactamase (EC 3.5.2.6), P14488. Source: Kinetic analysis of extension of substrate specificity with Xanthomonas maltophilia, Aeromonas hydrophila, and Bacillus cereus metallo-beta-lactamases (PMID 7695305).
  forward direction; rate law Michaelis-Menten; recombinant; pH 6.5, 30 °C; kcat 25 s^-1, kcat/Km(CGP-31523A) 1e+05 M^-1 s^-1, Km(CGP-31523A) 0.00025 ± 1e-05 M
Stenotrophomonas maltophilia: beta-lactamase (EC 3.5.2.6).
  forward direction; rate law Michaelis-Menten; pH 6.5, 30 °C; Km(CGP-31523A) 2.7e-05 ± 2e-06 M, kcat 38 s^-1, kcat/Km(CGP-31523A) 1.4e+06 M^-1 s^-1

Reaction: H2O + CGP-31523A <-> Substituted beta-amino acid (SABIO-RK)
MetaNetX Reaction: MNXR129531